Curated chemical-gene interactions, Comparative Toxicogenomics Database
Organism: Rattus norvegicus

The compound results in decreased activity of protein:
- CYP2C19, CYP2C9 (PMID 16033948)

Compound: methysticin (MeSH C076881)
